Pathway figure: Anti-high mobility group box protein 1 monoclonal antibody downregulating P-glycoprotein as novel epilepsy therapeutics
Paper: Anti-high mobility group box protein 1 monoclonal antibody downregulating P-glycoprotein as novel epilepsy therapeutics. Bryan Gervais de Liyis, et al. Egypt J Neurol Psychiatr Neurosurg. 2022;58(1):121. PMC9589779, F1

Caption: HMGB1/RAGE/TLR4 pathway signaling. RAGE; receptor for advanced glycation end products, TLR4; toll like receptor 4, NF-kB; nuclear factor kappa B, NMDA; N-methyl-D-aspartic acid
